Glycolysis in Secale cereale (Rye)

Class: Carbohydrate degradation

Sub-pathway: D-glyceraldehyde 3-phosphate from glycerone phosphate
Step 1 of 1: Triosephosphate isomerase, cytosolic, UniProt P46226, EC 5.3.1.1
  D-glyceraldehyde 3-phosphate = dihydroxyacetone phosphate [RHEA:18585]
  Location: Cytoplasm
